Valine, leucine and isoleucine degradation in Sungouiella intermedia
Subsystem of sintGEM, a genome-scale metabolic model of Sungouiella intermedia. It holds 48 reactions and 12 genes.

reaction | equation | compartment | EC | gene rule | PMID
r_0029: 2-oxo-4-methyl-3-carboxypentanoate decarboxylation | (2S)-2-isopropyl-3-oxosuccinate + H+ => 4-methyl-2-oxopentanoate + CO2 | cytoplasm | 2.6.1.42 | YHR208W [Seq_584] | -
r_0699: leucine transaminase | 2-oxoglutarate + L-leucine <=> 4-methyl-2-oxopentanoate + L-glutamate | cytoplasm | 2.6.1.42 | YHR208W [Seq_584] | 9748245
r_0663: isoleucine transaminase | 2-oxoglutarate + L-isoleucine <=> (S)-3-methyl-2-oxopentanoate + L-glutamate | cytoplasm | 2.6.1.42 | YHR208W [Seq_584] | 8798704
r_1087: valine transaminase | 2-oxoglutarate + L-valine <=> 3-methyl-2-oxobutanoate + L-glutamate | cytoplasm | 2.6.1.42 | YHR208W [Seq_584] | 9748245
r_0030: 2-oxo-4-methyl-3-carboxypentanoate decarboxylation | (2S)-2-isopropyl-3-oxosuccinate + H+ => 4-methyl-2-oxopentanoate + CO2 | mitochondrion | 2.6.1.42 | YHR208W [Seq_584] | -
r_0700: leucine transaminase | 2-oxoglutarate + L-leucine <=> 4-methyl-2-oxopentanoate + L-glutamate | mitochondrion | 2.6.1.42 | YHR208W [Seq_584] | 8798704
r_0664: isoleucine transaminase | 2-oxoglutarate + L-isoleucine <=> (S)-3-methyl-2-oxopentanoate + L-glutamate | mitochondrion | 2.6.1.42 | YHR208W [Seq_584] | 8798704
r_1088: valine transaminase, mitochondiral | 2-oxoglutarate + L-valine <=> 3-methyl-2-oxobutanoate + L-glutamate | mitochondrion | 2.6.1.42 | YHR208W [Seq_584] | 9748245
r_0068: 4-aminobutyrate transaminase | 2-oxoglutarate + gamma-aminobutyrate => L-glutamate + succinic semialdehyde | cytoplasm | 2.6.1.19 | YGR019W [Seq_3452] or YGR019W [Seq_3632] | 10590462
r_0100: acetyl-CoA C-acyltransferase (palmitoyl-CoA) | 3-oxooctadecanoyl-CoA + CoA => acetyl-CoA + palmitoyl-CoA | peroxisome | 2.3.1.16 | YIL160C [Seq_4462] | -
r_0101: acetyl-CoA C-acyltransferase (tetracosanoyl-CoA) | 3-oxohexacosanoyl-CoA + CoA => acetyl-CoA + tetracosanoyl-CoA | peroxisome | 2.3.1.16 | YIL160C [Seq_4462] | -
r_0102: acetyl-CoA C-acyltransferase (myristoyl-CoA) | 3-oxopalmitoyl-CoA + CoA => acetyl-CoA + myristoyl-CoA | peroxisome | 2.3.1.16 | YIL160C [Seq_4462] | -
r_0103: acetyl-CoA C-acetyltransferase | 2 acetyl-CoA <=> acetoacetyl-CoA + CoA | cytoplasm | 2.3.1.9 | YPL028W [Seq_639] | -
r_0559: hydroxymethylglutaryl CoA synthase | acetoacetyl-CoA + acetyl-CoA + H2O => 3-hydroxy-3-methylglutaryl-CoA + CoA + H+ | cytoplasm | 2.3.3.10 | YML126C [Seq_3494] | -
r_0104: acetyl-CoA C-acetyltransferase | 2 acetyl-CoA <=> acetoacetyl-CoA + CoA | mitochondrion | 2.3.1.9 | YPL028W [Seq_639] | -
r_0560: hydroxymethylglutaryl CoA synthase | acetoacetyl-CoA + acetyl-CoA + H2O => 3-hydroxy-3-methylglutaryl-CoA + CoA + H+ | mitochondrion | 2.3.3.10 | YML126C [Seq_3494] | -
r_0105: acetyl-CoA C-acyltransferase (lauroyl-CoA) | 3-oxotetradecanoyl-CoA + CoA => acetyl-CoA + lauroyl-CoA | peroxisome | 2.3.1.16 | YIL160C [Seq_4462] | -
r_0106: acetyl-CoA C-acyltransferase (octanoyl-CoA) | 3-oxodecanoyl-CoA + CoA => acetyl-CoA + octanoyl-CoA | peroxisome | 2.3.1.16 | YIL160C [Seq_4462] | -
r_0107: acetyl-CoA C-acyltransferase (decanoyl-CoA) | 3-oxolauroyl-CoA + CoA => acetyl-CoA + decanoyl-CoA | peroxisome | 2.3.1.16 | YIL160C [Seq_4462] | -
r_0173: aldehyde dehydrogenase (acetaldehyde, NADP) | acetaldehyde + H2O + NADP(+) => acetate + 2 H+ + NADPH | cytoplasm | 1.2.1.4 | YER073W [Seq_3997] | 15256563
r_0174: aldehyde dehydrogenase (acetylaldehyde, NAD) | acetaldehyde + H2O + NAD => acetate + 2 H+ + NADH | mitochondrion | 1.2.1.5 | YER073W [Seq_3997] | 15256563
r_0175: aldehyde dehydrogenase (acetylaldehyde, NADP) | acetaldehyde + H2O + NADP(+) => acetate + 2 H+ + NADPH | mitochondrion | 1.2.1.5 | YER073W [Seq_3997] | 15256563
r_0176: aldehyde dehydrogenase (indole-3-acetaldehyde, NAD) | H2O + indol-3-ylacetaldehyde + NAD => 2 H+ + indole-3-acetate + NADH | mitochondrion | 1.2.1.5 | YER073W [Seq_3997] | -
r_0177: aldehyde dehydrogenase (indole-3-acetaldehyde, NADP) | H2O + indol-3-ylacetaldehyde + NADP(+) => 2 H+ + indole-3-acetate + NADPH | cytoplasm | 1.2.1.4 | YER073W [Seq_3997] | -
r_0178: aldehyde dehydrogenase (indole-3-acetaldehyde, NADP) | H2O + indol-3-ylacetaldehyde + NADP(+) => 2 H+ + indole-3-acetate + NADPH | mitochondrion | 1.2.1.5 | YER073W [Seq_3997] | 9675847
r_0201: Aminobutyraldehyde dehydrogenase | 4-aminobutanal + H2O + NAD => gamma-aminobutyrate + 2 H+ + NADH | mitochondrion | 1.2.1.5 | YER073W [Seq_3997] | -
r_0501: glycine cleavage system | L-glycine + NAD + THF => 5,10-methylenetetrahydrofolate + ammonium + CO2 + NADH | mitochondrion | 1.4.4.2, 1.8.1.4, 2.1.2.10 | YAL044C [Seq_3000] and YDR019C [Seq_5046] and YFL018C [Seq_5119] and YMR189W [Seq_1684] | -
r_1030: tetrahydrofolate aminomethyltransferase | 5,10-methenyl-THF + H2O => 5-formyltetrahydrofolic acid + H+ | mitochondrion | 1.4.4.2, 1.8.1.4, 2.1.2.10 | YAL044C [Seq_3000] and YDR019C [Seq_5046] and YFL018C [Seq_5119] and YMR189W [Seq_1684] | -
r_2283: acetyl-CoA C-acyltransferase (acetyl-CoA) | CoA + acetoacetyl-CoA => 2 acetyl-CoA | peroxisome | 2.3.1.16 | YIL160C [Seq_4462] | 12697341
r_2284: acetyl-CoA C-acyltransferase (butanoyl-CoA) | CoA + 3-oxohexanoyl-CoA => acetyl-CoA + butanoyl-CoA | peroxisome | 2.3.1.16 | YIL160C [Seq_4462] | 12697341
r_2285: acetyl-CoA C-acyltransferase (hexanoyl-CoA) | CoA + 3-oxooctanoyl-CoA => acetyl-CoA + hexanoyl-CoA | peroxisome | 2.3.1.16 | YIL160C [Seq_4462] | 12697341
r_2286: acetyl-CoA C-acyltransferase (stearoyl-CoA) | CoA + 3-oxoicosanoyl-CoA => acetyl-CoA + stearoyl-CoA | peroxisome | 2.3.1.16 | YIL160C [Seq_4462] | 12697341
r_2287: acetyl-CoA C-acyltransferase (icosanoyl-CoA) | CoA + 3-oxodocosanoyl-CoA => acetyl-CoA + icosanoyl-CoA | peroxisome | 2.3.1.16 | YIL160C [Seq_4462] | 12697341
r_2288: acetyl-CoA C-acyltransferase (docosanoyl-CoA) | CoA + 3-oxotetracosanoyl-CoA => acetyl-CoA + docosanoyl-CoA | peroxisome | 2.3.1.16 | YIL160C [Seq_4462] | 12697341
r_2289: acetyl-CoA C-acyltransferase (cis-tetradec-7-enoyl-CoA) | CoA + 3-oxo-cis-hexadec-9-enoyl-CoA => acetyl-CoA + cis-tetradec-7-enoyl-CoA | peroxisome | 2.3.1.16 | YIL160C [Seq_4462] | 12697341
r_2290: acetyl-CoA C-acyltransferase (cis-dodec-5-enoyl-CoA) | CoA + 3-oxo-cis-tetradec-7-enoyl-CoA => acetyl-CoA + cis-dodec-5-enoyl-CoA | peroxisome | 2.3.1.16 | YIL160C [Seq_4462] | 12697341
r_2291: acetyl-CoA C-acyltransferase (cis-dec-3-enoyl-CoA) | CoA + 3-oxo-cis-dodec-5-enoyl-CoA => acetyl-CoA + cis-dec-3-enoyl-CoA | peroxisome | 2.3.1.16 | YIL160C [Seq_4462] | 12697341
r_2292: acetyl-CoA C-acyltransferase (cis-hexadec-7-enoyl-CoA) | CoA + 3-oxo-cis-octadec-9-enoyl-CoA => acetyl-CoA + cis-hexadec-7-enoyl-CoA | peroxisome | 2.3.1.16 | YIL160C [Seq_4462] | 12697341
r_2293: acetyl-CoA C-acyltransferase (cis-tetradec-5-enoyl-CoA) | CoA + 3-oxo-cis-hexadec-7-enoyl-CoA => acetyl-CoA + cis-tetradec-5-enoyl-CoA | peroxisome | 2.3.1.16 | YIL160C [Seq_4462] | 12697341
r_2294: acetyl-CoA C-acyltransferase (cis-dodec-3-enoyl-CoA) | CoA + 3-oxo-cis-tetradec-5-enoyl-CoA => acetyl-CoA + cis-dodec-3-enoyl-CoA | peroxisome | 2.3.1.16 | YIL160C [Seq_4462] | 12697341
r_0504: glycine-cleavage complex (lipoamide) | H+ + L-glycine + lipoamide => CO2 + S(8)-aminomethyldihydrolipoamide | mitochondrion | 1.4.4.2, 1.8.1.4, 2.1.2.10 | YAL044C [Seq_3000] and YDR019C [Seq_5046] and YFL018C [Seq_5119] and YMR189W [Seq_1684] | -
r_0509: glycine-cleavage system (lipoamide) | S(8)-aminomethyldihydrolipoamide + THF => 5,10-methylenetetrahydrofolate + ammonium + dihydrolipoamide | mitochondrion | 1.4.4.2, 1.8.1.4, 2.1.2.10 | YAL044C [Seq_3000] and YDR019C [Seq_5046] and YFL018C [Seq_5119] and YMR189W [Seq_1684] | -
r_0505: glycine-cleavage complex (lipoamide) | dihydrolipoamide + NAD => H+ + lipoamide + NADH | mitochondrion | 1.2.4.2, 1.4.4.2, 1.8.1.4, 2.1.2.10, 2.3.1.61 | (YAL044C [Seq_3000] and YDR019C [Seq_5046] and YFL018C [Seq_5119] and YMR189W [Seq_1684]) or (YDR148C [Seq_3016] and YFL018C [Seq_5119] and YIL125W [Seq_4922]) | -
r_0832: oxoglutarate dehydrogenase (lipoamide) | 2-oxoglutarate + H+ + lipoamide => CO2 + S(8)-succinyldihydrolipoamide | mitochondrion | 1.2.4.2, 1.8.1.4, 2.3.1.61 | YDR148C [Seq_3016] and YFL018C [Seq_5119] and YIL125W [Seq_4922] | 10224250
r_0831: oxoglutarate dehydrogenase (dihydrolipoamide S-succinyltransferase) | CoA + S(8)-succinyldihydrolipoamide => dihydrolipoamide + succinyl-CoA | mitochondrion | 1.2.4.2, 1.8.1.4, 2.3.1.61 | YDR148C [Seq_3016] and YFL018C [Seq_5119] and YIL125W [Seq_4922] | 2178788
r_0506: glycine-cleavage complex (lipoylprotein) | H+ + L-glycine + lipoylprotein => CO2 + S(8)-aminomethyldihydrolipoylprotein | mitochondrion | 1.4.4.2, 1.8.1.4, 2.1.2.10 | YAL044C [Seq_3000] and YDR019C [Seq_5046] and YFL018C [Seq_5119] and YMR189W [Seq_1684] | -
r_0507: glycine-cleavage complex (lipoylprotein) | S(8)-aminomethyldihydrolipoylprotein + THF => 5,10-methylenetetrahydrofolate + ammonium + dihydrolipoylprotein | mitochondrion | 1.4.4.2, 1.8.1.4, 2.1.2.10 | YAL044C [Seq_3000] and YDR019C [Seq_5046] and YFL018C [Seq_5119] and YMR189W [Seq_1684] | -
r_0508: glycine-cleavage complex (lipoylprotein) | dihydrolipoylprotein + NAD => H+ + lipoylprotein + NADH | mitochondrion | 1.4.4.2, 1.8.1.4, 2.1.2.10 | YAL044C [Seq_3000] and YDR019C [Seq_5046] and YFL018C [Seq_5119] and YMR189W [Seq_1684] | -